gallium nitrate
Rattus norvegicus, Comparative Toxicogenomics Database, MeSH C027235

Interactions in context:
- gallium nitrate inhibits the reaction [Tamoxifen results in decreased expression of ALB protein] (PMID 16837906)
- gallium nitrate inhibits the reaction [Tamoxifen results in decreased expression of PTH protein] (PMID 16837906)
